Prmt7, protein arginine N-methyltransferase 7 (Mus musculus)

Lipid-related gene in the LIPID MAPS Proteome Database (LMP005403). Gene ID 214572. UniProt Q922X9.

Synonyms: 4933402B05Rik; BC006705
Alternate names: protein arginine N-methyltransferase 7; histone-arginine N-methyltransferase PRMT7; [Myelin basic protein]-arginine N-methyltransferase PRMT7
Map Location: 8 D3 8
EC Number: 2.1.1.-
Catalytic Activity: S-adenosyl-L-methionine + arginine-[histone] = S-adenosyl-L-homocysteine + N(omega)-methyl-arginine-[histone].
Catalytic Activity: S-adenosyl-L-methionine + [myelin basic protein]-arginine = S-adenosyl-L-homocysteine + [myelin basic protein]-N(omega)-methyl-arginine.
Function: Arginine methyltransferase that can both catalyze the formation of omega-N monomethylarginine (MMA) and symmetrical dimethylarginine (sDMA), with a preference for the formation of MMA. Specifically mediates the symmetrical dimethylation of arginine residues in the small nuclear ribonucleoproteins Sm D1 (SNRPD1) and Sm D3 (SNRPD3); such methylation being required for the assembly and biogenesis of snRNP core particles. Specifically mediates the symmetric dimethylation of histone H4 'Arg-3' to form H4R3me2s. Plays a role in gene imprinting by being recruited by CTCFL at the H19 imprinted control region (ICR) and methylating histone H4 to form H4R3me2s, possibly leading to recruit DNA methyltransferases at these sites. May also play a role in embryonic stem cell (ESC) pluripotency. Also able to mediate the arginine methylation of histone H2A and myelin basic protein (MBP) in vitro; the relevance of such results is however unclear in vivo (By similarity). {ECO:0000250}.
Similarity: Belongs to the class I-like SAM-binding methyltransferase superfamily. Protein arginine N- methyltransferase family. PRMT7 subfamily. {ECO:0000255 PROSITE- ProRule:PRU01015}.
Similarity: Contains 2 SAM-dependent MTase PRMT-type domains. {ECO:0000255 PROSITE-ProRule:PRU01015}.
Subcellular Location: Cytoplasm, cytosol {ECO:0000250}. Nucleus {ECO:0000250}.
Subunit: Homodimer and heterodimer. Interacts with PRMT5 and SNRPD3 (By similarity). Interacts with CTCFL. {ECO:0000250, ECO:0000269 PubMed:17048991}.
Reactome pathways: Chromatin modifying enzymes; Chromatin organization; RMTs methylate histone arginines
GO function: histone-arginine N-methyltransferase activity (ISS); histone methyltransferase activity (H4-R3 specific) (IDA); [myelin basic protein]-arginine N-methyltransferase activity (ISS); protein-arginine omega-N asymmetric methyltransferase activity (IBA); protein-arginine omega-N monomethyltransferase activity (ISS); protein-arginine omega-N symmetric methyltransferase activity (IDA); ribonucleoprotein complex binding (IEA); S-adenosylmethionine-dependent methyltransferase activity (ISS)
GO process: cell differentiation (IEA); DNA methylation involved in gamete generation (IDA); histone arginine methylation (IDA); histone H4-R3 methylation (IDA); histone methylation (ISS); peptidyl-arginine methylation (ISS); peptidyl-arginine methylation, to asymmetrical-dimethyl arginine (IBA); regulation of gene expression by genetic imprinting (IDA); regulation of transcription, DNA-templated (IBA); spliceosomal snRNP assembly (ISS); transcription, DNA-templated (IEA)
GO component: cytosol (ISS); nucleolus (IEA); nucleus (ISS); plasma membrane (IEA)
Domains: Protein arginine N-methyltransferase; Protein arginine N-methyltransferase PRMT7; Ribosomal L11 methyltransferase, PrmA; S-adenosyl-L-methionine-dependent methyltransferase